Text mining of the figure suggests these Homo sapiens genes: APC, LEF1, ADAM9, PCDH7, BARX2, PKD1, RND3, CD44, PRRX1, LAMA3, CDH6, FGF9, TGFBR2, BTG1, AKT1, RNF6, TNS1, LMX1A, ZBTB33, FZD6, INHBB, FZD3, KAT2B, DRD1, DCX, ITGB4, GDF11

Caption: miR-302s target genes are involved in the loss of epithelial phenotype. miR-302 family are downregulated in islet-derived dedifferentiated cells respect to native human islets and are mainly involved in cell adhesion and motion, cell–cell signaling, cell growth, development and differentiation, WNT signaling pathway and insulin stimulus, as well as regulation of secretion. The scheme reports the entire set of analyzed miR-302s target genes; downregulated genes in islet-derived dedifferentiated cells are reported in red, while those upregulated are in green. Grey highlighted miR-302s target gene did not show any significant differential expression upon dedifferentiation.
Paper: MicroRNA Expression Analysis of In Vitro Dedifferentiated Human Pancreatic Islet Cells Reveals the Activation of the Pluripotency-Related MicroRNA Cluster miR-302s. Guido Sebastiani, et al. Int J Mol Sci. 2018 Apr;19(4):1170. PMC5979342, Figure 5
Pathway figure: miR-302s target genes are involved in the loss of epithelial phenotype
